Compound: iGb5Cer
KEGG compound C13926
Also called: GalNAc-alpha1->3GalNAc-beta1->3Gal-alpha1->3Gal-beta1->4Glc-beta1->1'Cer

Properties:
  Formula: C53H92N3O28R

Pathways:
  Glycosphingolipid biosynthesis - globo and isoglobo series (map00603)
  Metabolic pathways (map01100)

Comment:
  Same as: G02977

Cross-references:
  PubChem: 854170
  ChEBI: 35084
